ophiocordin
Mus musculus, Comparative Toxicogenomics Database, MeSH C015405

Ophiocordin results in decreased activity of protein:
- Prkaca (PMID 26032411)
